Organism: Salmonella paratyphi C (strain RKS4594)

Sub-pathway: 1,4-dihydroxy-2-naphthoate from chorismate
Step 2 of 7: 2-succinyl-5-enolpyruvyl-6-hydroxy-3-cyclohexene-1-carboxylate synthase, gene menD (SPC_1402), UniProt C0Q059, EC 2.2.1.9
  isochorismate + 2-oxoglutarate + H(+) = 5-enolpyruvoyl-6-hydroxy-2-succinyl-cyclohex-3-ene-1-carboxylate + CO2 [RHEA:25593]
  Cofactors: Mg(2+), Mn(2+), thiamine diphosphate
  Evidence for the pathway: by sequence model
Step 3 of 7: 2-succinyl-6-hydroxy-2,4-cyclohexadiene-1-carboxylate synthase, gene menH (SPC_1403), UniProt C0Q060, EC 4.2.99.20
  5-enolpyruvoyl-6-hydroxy-2-succinyl-cyclohex-3-ene-1-carboxylate = (1R,6R)-6-hydroxy-2-succinyl-cyclohexa-2,4-diene-1-carboxylate + pyruvate [RHEA:25597]
  Evidence for the pathway: by sequence model
Step 4 of 7: o-succinylbenzoate synthase, gene menC (SPC_1405), UniProt C0Q062, EC 4.2.1.113
  (1R,6R)-6-hydroxy-2-succinyl-cyclohexa-2,4-diene-1-carboxylate = 2-succinylbenzoate + H2O [RHEA:10196]
  Cofactors: a divalent metal cation
  Evidence for the pathway: by sequence model

Pathway: 1,4-dihydroxy-2-naphthoate biosynthesis (quinol/quinone metabolism) in Salmonella paratyphi C (strain RKS4594).
